# NADH dehydrogenase [ubiquinone] iron-sulfur protein 2, mitochondrial (NDUFS2, UniProt O75306)

Organism: Homo sapiens
EC: 1.6.5.3; 1.6.99.3

## Function
Core subunit of the mitochondrial membrane respiratory chain NADH dehydrogenase (Complex I) that is believed to belong to the minimal assembly required for catalysis. Complex I functions in the transfer of electrons from NADH to the respiratory chain. The immediate electron acceptor for the enzyme is believed to be ubiquinone (By similarity).

## Reactions catalysed
Doxorubicin + NADH => Doxorubicin-semiquinone + NAD